# Ras-related protein Ral-A (RAS like proto-oncogene A, RALA, UniProt P11233)

Organism: Homo sapiens

## Function
Multifunctional GTPase involved in a variety of cellular processes including gene expression, cell migration, cell proliferation, oncogenic transformation and membrane trafficking. Accomplishes its multiple functions by interacting with distinct downstream effectors. Acts as a GTP sensor for GTP-dependent exocytosis of dense core vesicles. The RALA-exocyst complex regulates integrin-dependent membrane raft exocytosis and growth signaling (PubMed:20005108). Key regulator of LPAR1 signaling and competes with GRK2 for binding to LPAR1 thus affecting the signaling properties of the receptor. Required for anchorage-independent proliferation of transformed cells (PubMed:19306925). During mitosis, supports the stabilization and elongation of the intracellular bridge between dividing cells. Cooperates with EXOC2 to recruit other components of the exocyst to the early midbody (PubMed:18756269).

## Reactions it takes part in
Ral guanine nucleotide dissociation stimulator => Ras-related protein Ral-A
Ras-related protein Ral-A + Transforming protein RhoA => Phospholipase D1
Ras-related protein Ral-A => RalA-binding protein 1
Ras-related protein Ral-A => PI3K

## Regulation
Ral guanine nucleotide dissociation stimulator activates (+) Ras-related protein Ral-A
Ras-related protein Ral-A activates (+) RalA-binding protein 1
Ras-related protein Ral-A activates (+) Phospholipase D1